An enzyme

Reaction
  (+)-columbianetin + [reduced NADPH---hemoprotein reductase] + O2 = angelicin + [oxidized NADPH---hemoprotein reductase] + acetone + 2 H2O

Reactions in KEGG
  (+)-Columbianetin + [Reduced NADPH---hemoprotein reductase] + Oxygen <=> Angelicin + [Oxidized NADPH---hemoprotein reductase] + Acetone + 2 H2O (R09002)

Substrates
  (+)-columbianetin; [reduced NADPH---hemoprotein reductase]; O2

Products
  angelicin; [oxidized NADPH---hemoprotein reductase]; acetone; H2O

Pathways
  Biosynthesis of various plant secondary metabolites (map00999)
  Biosynthesis of secondary metabolites (map01110)

Name of this enzyme: angelicin synthase
EC 1.14.14.148
Class: Oxidoreductases > Acting on paired donors, with incorporation or reduction of molecular oxygen > With reduced flavin or flavoprotein as one donor, and incorporation of one atom of oxygen into the other donor
Systematic name: (+)-columbianetin,[reduced NADPH---hemoprotein reductase]:oxygen oxidoreductase
Also called: CYP71AJ4 (gene name)

Comment
  This cytochrome P-450 (heme-thiolate) enzyme from wild parsnip is involved in the formation of angular furanocoumarins. Attacks its substrate by syn-elimination of hydrogen from C-3'.

Orthologs
  angelicin synthase (CYP71AJ4, K21715)

History
  EC 1.14.14.148 created 2010 as EC 1.14.13.115, transferred 2018 to EC 1.14.14.148

References
  Larbat R et al. Isolation and functional characterization of CYP71AJ4 encoding for the first P450 monooxygenase of angular furanocoumarin biosynthesis. J Biol Chem 284:4776-85 (2009) PMID:19098286
